RHEA:88447: octanoyl-CoA + L-tryptophan = N-(octanoyl)-L-tryptophan + CoA + H(+)

Left side:
- octanoyl-CoA [octanoyl-CoA(4−)]: CHEBI:57386; formula C29H46N7O17P3S, charge -4; SMILES CCCCCCCC(=O)SCCNC(=O)CCNC(=O)[C@H](O)C(C)(C)COP(=O)([O-])OP(=O)([O-])OC[C@H]1O[C@@H](n2cnc3c(N)ncnc32)[C@H](O)[C@@H]1OP(=O)([O-])[O-]
- L-tryptophan [L-tryptophan zwitterion]: CHEBI:57912; formula C11H12N2O2, charge 0; SMILES [NH3+][C@@H](Cc1c[nH]c2ccccc12)C(=O)[O-]
Right side:
- N-(octanoyl)-L-tryptophan [N-(octanoyl)-L-tryptophan(1-)]: CHEBI:747651; formula C19H25N2O3, charge -1
- CoA [coenzyme A(4−)]: CHEBI:57287; formula C21H32N7O16P3S, charge -4; SMILES CC(C)(COP(=O)([O-])OP(=O)([O-])OC[C@H]1O[C@@H](n2cnc3c(N)ncnc32)[C@H](O)[C@@H]1OP(=O)([O-])[O-])[C@@H](O)C(=O)NCCC(=O)NCCS
- H(+) [hydron]: CHEBI:15378; formula H, charge 1; SMILES [H+]
Status: approved, chemically balanced.
Specific form of: a fatty acyl-CoA + L-tryptophan = an N-(fatty acyl)-L-tryptophan + CoA + H(+) (RHEA:88243)

Literature: PMID:41429352
